Pathway figure: Mixed-lineage leukemia
Paper: Mechanisms of mixed-lineage leukemia. Andrew G Muntean. Int J Hematol Oncol. ;2(3):207-217. PMC3927937, F2
Possible Homo sapiens genes, matched automatically to the figure's text: FLT3, CTNNB1, APC, PAFC, BRD4

Caption: A representative MLL fusion protein complex is shown that recruits a transcriptional activation complex. Varieties of this complex have been termed EAP [], SEC [] and AEP []. Included in the recruitment are p-TEFb and the histone H3K79 methyltransferase DOT1l. Menin and PAFc bind directly to MLL fusion proteins, aiding in target recognition. BRD4 associates with PAFc and is required for MLL fusion protein function. GSK3 is shown associated with Axin and APC, which are involved in several signaling pathways including the WNT/β-catenin pathway. FLT3 activates several signaling pathways, including the Ras pathway that cooperates with MLL fusion proteins leading to leukemia. Compounds known to inhibit some of these processes and protein interactions are shown.ac: Acetylation; me: Methylation; MLL: Mixed-lineage leukemia; PAFc: PAF complex.
